Organism: Mus musculus

Ligands in cell-cell communication lists:
- Agt (Angiotensinogen): listed by NicheNet v1; predicted
- Apln (Apelin): listed by NicheNet v1; predicted
- Ccl19 (C-C motif chemokine 19): listed by NicheNet v1; predicted
- Ccl20 (C-C motif chemokine 20): listed by NicheNet v1; predicted
- Ccl21a (C-C motif chemokine 21a): listed by NicheNet v1; predicted
- Ccl25 (C-C motif chemokine 25): listed by NicheNet v1; predicted
- Ccl28 (C-C motif chemokine 28): listed by NicheNet v1; predicted
- Ccl5 (C-C motif chemokine 5): listed by NicheNet v1; predicted
- Cort (Cortistatin): listed by NicheNet v1; predicted
- Cxcl1 (Growth-regulated alpha protein): listed by NicheNet v1; predicted
- Cxcl10 (C-X-C motif chemokine 10): listed by NicheNet v1; predicted
- Cxcl11 (C-X-C motif chemokine 11): listed by NicheNet v1; predicted
- Cxcl12 (Stromal cell-derived factor 1): listed by NicheNet v1; predicted
- Cxcl13 (C-X-C motif chemokine 13): listed by NicheNet v1; predicted
- Cxcl16 (C-X-C motif chemokine 16): listed by NicheNet v1; predicted
- Cxcl2 (C-X-C motif chemokine 2): listed by NicheNet v1; predicted
- Cxcl5 (C-X-C motif chemokine 5): listed by NicheNet v1; predicted
- Cxcl9 (C-X-C motif chemokine 9): listed by NicheNet v1; predicted
- Gal (Galanin peptides): listed by NicheNet v1; predicted
- Gm13306: listed by NicheNet v1; predicted
- Hc: listed by NicheNet v1; predicted
- Insl5 (Insulin-like peptide INSL5): listed by NicheNet v1; predicted
- Npy (Pro-neuropeptide Y): listed by NicheNet v1; predicted
- Pdyn (Proenkephalin-B): listed by NicheNet v1; predicted
- Penk (Proenkephalin-A): listed by NicheNet v1; predicted
- Pf4 (Platelet factor 4): listed by NicheNet v1; predicted
- Pmch (Pro-MCH): listed by NicheNet v1; predicted
- Pnoc (Prepronociceptin): listed by NicheNet v1; predicted
- Pomc (Pro-opiomelanocortin): listed by NicheNet v1; predicted
- Ppbp: listed by NicheNet v1; predicted
- Ppy (Pancreatic polypeptide prohormone): listed by NicheNet v1; predicted
- Pyy (Peptide YY): listed by NicheNet v1; predicted
- Rln3 (Relaxin-3): listed by NicheNet v1; predicted
- Saa1 (Serum amyloid A-1 protein): listed by NicheNet v1; predicted
- Sst (Somatostatin): listed by NicheNet v1; predicted

Receptor: Tas2r135
Protein name: Taste receptor type 2 member 135